EC 4.1.1.92: indole-3-carboxylate decarboxylase (BRENDA)
Reaction: indole-3-carboxylate = indole + CO2
Class: Lyases > Carbon-carbon lyases > Carboxy-lyases

Protein:
- Glutamicibacter nicotianae, Glutamicibacter nicotianae FI1612 [Yoshida 2002]

Natural substrates and products:
- indole-3-carboxylate <=> indole + CO2; Glutamicibacter nicotianae, Glutamicibacter nicotianae FI1612 [Yoshida 2002]

Substrates and products:
- 2-methylindole + CO2 -> 2-methylindole-3-carboxylate; Glutamicibacter nicotianae, Glutamicibacter nicotianae FI1612 [Yoshida 2002]

Cofactors:
- the enzyme does not need any cofactor for the decarboxylation and carboxylation reaction; Glutamicibacter nicotianae [Yoshida 2002]

Metals and ions:
- Ca2+ (1 mM, 1.3fold activation); Glutamicibacter nicotianae [Yoshida 2002]
- Mg2+ (1 mM, 1.9fold activation); Glutamicibacter nicotianae [Yoshida 2002]
- Mn2+ (1 mM, 2.1fold activation); Glutamicibacter nicotianae [Yoshida 2002]
- Zn2+ (1 mM, 2.1fold activation); Glutamicibacter nicotianae [Yoshida 2002]

Inhibitors (-):
- 1,10-phenanthroline (1 mM, 85% inhibition); Glutamicibacter nicotianae [Yoshida 2002]
- 2,2'-bipyridyl (1 mM, 72% inhibition); Glutamicibacter nicotianae [Yoshida 2002]
- 8-hydroxyquinoline (1 mM, 49% inhibition); Glutamicibacter nicotianae [Yoshida 2002]
- AgNO3 (1 mM, 50% inhibition); Glutamicibacter nicotianae [Yoshida 2002]
- CuCl2 (1 mM, complete inhibition); Glutamicibacter nicotianae [Yoshida 2002]
- HgCl2 (1 mM, 69% inhibition); Glutamicibacter nicotianae [Yoshida 2002]
- hydroxylamine (1 mM, 35% inhibition); Glutamicibacter nicotianae [Yoshida 2002]
- N-ethylmaleimide (1 mM, 97% inhibition); Glutamicibacter nicotianae [Yoshida 2002]
- NaN3 (1 mM, 14% inhibition); Glutamicibacter nicotianae [Yoshida 2002]
- phenylhydrazine (1 mM, 87% inhibition); Glutamicibacter nicotianae [Yoshida 2002]

KM:
- 0.631 mM for indole-3-carboxylate (pH 7.0, 30°C); Glutamicibacter nicotianae [Yoshida 2002]
- 0.719 mM for indole (pH 7.0, 30°C); Glutamicibacter nicotianae [Yoshida 2002]

Specific activity:
- 0.224 µmol/min/mg (pH 7.0, 30°C); Glutamicibacter nicotianae [Yoshida 2002]

Expression:
- up-regulated (induced specifically by indole-3-carboxylate, but not by indole); Glutamicibacter nicotianae [Yoshida 2002]

Molecular weight:
- 258000 Da (gel filtration); Glutamicibacter nicotianae [Yoshida 2002]

pH optimum:
- 7 (decarboxylation, potassium phosphate buffer); Glutamicibacter nicotianae [Yoshida 2002]
- 8 (carboxylation, Tris-HCl buffer, 100 mM); Glutamicibacter nicotianae [Yoshida 2002]

Temperature optimum:
- 30 °C (assay at); Glutamicibacter nicotianae [Yoshida 2002]
- 50 °C (decarboxylation. For the carboxylation reaction, temperatures over 30°C are not appropriate); Glutamicibacter nicotianae [Yoshida 2002]

Thermal stability:
- 20 °C (30 min, stable); Glutamicibacter nicotianae [Yoshida 2002]
- 30 °C (30 min, 13% loss of initial activity); Glutamicibacter nicotianae [Yoshida 2002]
- 40 °C (30 min, 35% loss of initial activity); Glutamicibacter nicotianae [Yoshida 2002]
- 50 °C (30 min, 65% loss of initial activity); Glutamicibacter nicotianae [Yoshida 2002]
- 60 °C (30 min, complete loss of initial activity); Glutamicibacter nicotianae [Yoshida 2002]

Storage:
- 4°C, cell extract, 80% of the initial activity is lost after 4 days; Glutamicibacter nicotianae [Yoshida 2002]

Purification:
- partial; Glutamicibacter nicotianae [Yoshida 2002]

References:
[Yoshida 2002] Yoshida, T.; Fujita, K.; Nagasawa, T. Novel reversible indole-3-carboxylate decarboxylase catalyzing nonoxidative decarboxylation (2002), Biosci. Biotechnol. Biochem., 66, 2388-2394.